2-Deoxy-D-galactose (cpd01794) in ModelSEED biochemistry

formula C6H12O5, charge 0, mass 164.0; SMILES OC[C@H]1OC(O)C[C@@H](O)[C@H]1O; InChIKey PMMURAAUARKVCB-DUVQVXGLSA-N

Synonyms: 2-deoxy-D-lyxohexose; deoxygalactose

KEGG C02781; MetaCyc CPD-5861

Formed in:
- H2O [inside] + ATP [inside] + 2-Deoxy-D-galactose [outside] => ADP [inside] + Phosphate [inside] + H+ [inside] + 2-Deoxy-D-galactose [inside] (rxn18421, EC 3.6.3.17)
- 2-Deoxy-D-galactose [outside] <=> 2-Deoxy-D-galactose [inside] (rxn29420)
- H+ [outside] + 2-Deoxy-D-galactose [outside] <=> H+ [inside] + 2-Deoxy-D-galactose [inside] (rxn29589)